Eukaryotic Translation Initiation

Organism: Homo sapiens
Source: Reactome R-HSA-72613; GO: translational initiation (GO:0006413)

Initiation of translation in the majority of eukaryotic cellular mRNAs depends on the 5'-cap (m7GpppN) and involves ribosomal scanning of the 5' untranslated region (5'-UTR) for an initiating AUG start codon. Therefore, this mechanism is often called cap-dependent translation initiation. Proximity to the cap, as well as the nucleotides surrounding an AUG codon, influence the efficiency of the start site recognition during the scanning process. However, if the recognition site is poor enough, scanning ribosomal subunits will ignore and skip potential starting AUGs, a phenomenon called leaky scanning. Leaky scanning allows a single mRNA to encode several proteins that differ in their amino-termini. Merrick (2010) provides an overview of this process and hghlights several features of it that remain incompletely understood.
Several eukaryotic cell and viral mRNAs initiate translation by an alternative mechanism that involves internal initiation rather than ribosomal scanning. These mRNAs contain complex nucleotide sequences, called internal ribosomal entry sites, where ribosomes bind in a cap-independent manner and start translation at the closest downstream AUG codon.
Initiation on several viral and cellular mRNAs is cap-independent and is mediated by binding of the ribosome to internal ribosome entry site (IRES) elements. These elements are often found in characteristically long structured regions on the 5'-UTR of an mRNA that may or may not have regulatory upstream open reading frames (uORFs). Both of these features on the 5'-end of the mRNA hinder ribosomal scanning, and thus promote a cap-independent translation initiation mechanism. IRESs act as specific translational enhancers that allow translation initiation to occur in response to specific stimuli and under the control of different trans-acting factors, as for example when cap-dependent protein synthesis is shut off during viral infection. Such regulatory elements have been identified in the mRNAs of growth factors, protooncogenes, angiogenesis factors, and apoptosis regulators, which are translated under a variety of stress conditions, including hypoxia, serum deprivation, irradiation and apoptosis. Thus, cap-independent translational control might have evolved to regulate cellular responses in acute but transient stress conditions that would otherwise lead to cell death, while the same mechanism is of major importance for viral mRNAs to bypass the shutting-off of host protein synthesis after infection. Encephalomyocarditis virus (EMCV) and hepatitis C virus exemplify two distinct mechanisms of IRES-mediated initiation. In contrast to cap-dependent initiation, the eIF4A and eIF4G subunits of eIF4F bind immediately upstream of the EMCV initiation codon and promote binding of a 43S complex. Accordingly, EMCV initiation does not involve scanning and does not require eIF1, eIF1A, and the eIF4E subunit of eIF4F. Nonetheless, initiation on some EMCV-like IRESs requires additional non-canonical initiation factors, which alter IRES conformation and promote binding of eIF4A/eIF4G. Initiation on the hepatitis C virus IRES is simpler: a 43S complex containing only eIF2 and eIF3 binds directly to the initiation codon as a result of specific interaction of the IRES and the 40S subunit.
PMID: 20444697

Parent pathway: Translation
Sub-pathways:
- Cap-dependent Translation Initiation
- L13a-mediated translational silencing of Ceruloplasmin expression

Members (sub-pathways included) (125): EIF1AX, EIF2B1, EIF2B2, EIF2B3, EIF2B4, EIF2B5, EIF2S1, EIF2S2, EIF2S3, EIF3A, EIF3B, EIF3C, EIF3D, EIF3E, EIF3F, EIF3G, EIF3H, EIF3I, EIF3J, EIF3K, EIF3L, EIF3M, EIF4A1, EIF4A2, EIF4B, EIF4E, EIF4EBP1, EIF4G1, EIF4H, EIF5, EIF5B, FAU, J01866, M11167, M13699, PABPC1, RPL10, RPL10A, RPL10L, RPL11, RPL12, RPL13, RPL13A, RPL14, RPL15, RPL17, RPL18, RPL18A, RPL19, RPL21, RPL22, RPL22L1, RPL23, RPL23A, RPL24, RPL26, RPL26L1, RPL27, RPL27A, RPL28, RPL29, RPL3, RPL30, RPL31, RPL32, RPL34, RPL35, RPL35A, RPL36, RPL36A, RPL36AL, RPL37, RPL37A, RPL38, RPL39, RPL39L, RPL3L, RPL4, RPL41, RPL5, RPL6, RPL7, RPL7A, RPL8, RPL9, RPLP0, RPLP1, RPLP2, RPS10, RPS11, RPS12, RPS13, RPS14, RPS15, RPS15A, RPS16, RPS17, RPS18, RPS19, RPS2, RPS20, RPS21, RPS23, RPS24, RPS25, RPS26, RPS27, RPS27A, RPS27L, RPS28, RPS29, RPS3, RPS3A, RPS4X, RPS4Y1, RPS4Y2, RPS5, RPS6, RPS7, RPS8, RPS9, RPSA, UBA52, V00589, X03205